SREBF1 (Homo sapiens): relations recorded in PhosphoSitePlus

SREBF1 has its phosphorylation controlled by CDK1 [PMID 16880739]; GSK3B [PMID 16825193, 19126544, 22384276, 25159151, 26759235]; MAPK1 [PMID 10915800, 18403372, 18669648, 20863500, 22384276, 23312004 and 3 more]; MAPK11 [PMID 16825193, 19126544, 22384276, 25159151, 26759235]; MAPK12 [PMID 16825193, 19126544, 22384276, 25159151, 26759235]; MAPK14 [PMID 16825193, 19126544, 22384276, 25159151, 25353341, 26759235]; MAPK3 [PMID 10915800, 18403372, 18669648, 20863500, 22384276, 23312004 and 2 more]; MAPK8 [PMID 10915800, 18403372, 18669648, 20863500, 22384276, 23312004 and 3 more]; MAPK9 [PMID 10915800, 18403372, 18669648, 20863500, 22384276, 23312004 and 2 more]; PKM [PMID 29514980]; PRKAA1 [PMID 21459323, 30733434, 33675805]; PRKACA [PMID 16381800].